Automatic matches of the figure's words to Mus musculus gene names (unchecked): Smad7, Smad2, Smad3

Caption: Stimulation with IL1B results in an increase in Smad7 levels which inhibits the TGF-beta pathway by blocking the nuclear localization of the regulatory Smad 2/3/4 complex. On the other hand, IL1B also activates the NFKB pathway which plays a direct role in repression of the gastrin gene expression. Dotted arrows represent pathways that are yet to be established.
Paper: IL1B Induced Smad 7 Negatively Regulates Gastrin Expression. Dipanjana Datta De, et al. PLoS One. 2011;6(3):e14775. PMC3062540, F7
Pathway figure: IL1B Induced Smad 7 Negatively Regulates Gastrin Expression
